# Tp63

Organism: Mus musculus
Source: PhosphoSitePlus regulatory sites

Modified sites with a known effect (5):
- S41 phosphorylation: SYYRSAMsQSTQTSE | process: transcription, induced | note: induces REDD1 expression | PMID 24366874
- S160 phosphorylation: SSTFDALsPSPAIPS | process: apoptosis, induced; signaling pathway regulation | PMID 29988075
- S162 phosphorylation: TFDALSPsPAIPSNT | process: apoptosis, induced; signaling pathway regulation | PMID 29988075
- T522 phosphorylation: DMNGLSPtQALPPPL | function: activity, induced | PMID 21325887
- T567 phosphorylation: SCLDYFTtQGLTTIY | domain SAM_2 | function: activity, induced | PMID 21325887

Protein type: DNA-binding; Transcription factor
UniProt: O88898
